SLC35E1
Organism: Homo sapiens
Identifier: Q96K37
Protein name: Solute carrier family 35 member E1

Regulation collected from pathway and interaction resources:
Binding partners, no direction known: ABCF3 [HPRD, SPIKE; PMID 16169070]; FXYD6 [HPRD, SPIKE; PMID 16169070]; LAMA3 [HPRD, SPIKE; PMID 16169070]; MCOLN1 [HPRD, SPIKE, TRIP; PMID 16169070]

Intercellular roles and location: intracellular, receptor, transmembrane